Compound: beta-Vetivone
KEGG compound C09745

Properties:
  Formula: C15H22O
  Exact mass: 218.1671
  Mol weight: 218.33

Classification:
  Phytochemical compounds > Terpenoids > Sesquiterpenoids (C15) > Others

Cross-references:
  CAS: 18444-79-6
  PubChem: 11933
  KNApSAcK: C00003199
  NIKKAJI: J13.551H
